# Aconifine
KEGG compound C08655
Also called: Aconitane-3,8,10,13,14,15-hexol, 20-ethyl-4-(methoxymethyl)-1,6,16-trimethoxy-, 8-acetate 14-benzoate, (1-alpha,3-alpha,6-alpha,14-alpha,15-alpha,16-beta)-

## Properties
  Formula: C34H47NO12
  Exact mass: 661.3098
  Mol weight: 661.73

## Classification
  Phytochemical compounds > Alkaloids > Alkaloids derived by amination reactions > Terpenoid alkaloids

## Cross-references
  CAS: 41849-35-8
  PubChem: 10848
  ChEBI: 2429
  KNApSAcK: C00001610
  J-GLOBAL: J38.496H
